Regulon: PsrA regulon
Species: Shewanella frigidimarina NCIMB 400
Database: RegPrecise 3
Biological process: Fatty acid degradation
Effector: Oleate
Regulator family: TetR
Regulator locus tag: Sfri_1888
Regulog: PsrA - Shewanellaceae
Regulator type: Transcription factor
Regulation mode: repressor
Size: 25 genes in 16 operons
Method: comparative genomics reconstruction; positions are relative to the first gene's start codon

Regulated operons:
Operon fadB-fadA
  Site: AATTAAACGGCCGTTTAAAT at -161 (score 6.1)
  fadB (Sfri_0013): fatty oxidation complex, alpha subunit
  fadA (Sfri_0012): fatty oxidation complex, beta subunit
Operon fadI-fadJ
  Site: TTGTAAACGCCTGTTTAAAA at -136 (score 5.4)
  fadI (Sfri_2677): fatty oxidation complex, beta subunit
  fadJ (Sfri_2676): fatty oxidation complex, alpha subunit
Operon SO2935
  Sites: TATTAATCATTTGTTTCAAA at -86 (score 4.6); TTTCAAACGGTCGTTTATTT at -73 (score 5.3)
  SO2935 (Sfri_2572): oxidoreductase, short-chain dehydrogenase/reductase family
Operon gltA
  Site: ATTTAAACGCTTATTTAAAT at -105 (score 5.7)
  gltA (Sfri_2348): citrate synthase
Operon sdhC-sdhD-sdhA-sdhB
  Site: ATTTAAATAAGCGTTTAAAT at -324 (score 5.7)
  sdhC (Sfri_2347): succinate dehydrogenase, cytochrome b556 subunit
  sdhD (Sfri_2346): succinate dehydrogenase subunit D
  sdhA (Sfri_2345): succinate dehydrogenase, flavoprotein subunit
  sdhB (Sfri_2344): succinate dehydrogenase, iron-sulfur protein
Operon echH
  Site: AGTTAAACAGATGTTTGAAT at -81 (score 5.8)
  echH (Sfri_3336): enoyl-CoA hydratase/isomerase family protein
Operon SO0881-SO0882
  Site: ATTTAAACGTATGTTTAAAT at -81 (score 6.1)
  SO0881 (Sfri_3287): conserved hypothetical protein
  SO0882 (Sfri_3286): oxidoreductase, GMC family
Operon acdH
  Site: ATTAAAACAACTGTTTTAAT at -40 (score 6.1)
  acdH (Sfri_2115): acyl-CoA dehydrogenase family protein
Operon etfB-etfA
  Site: ATGTAAACAGTCGTTTGACT at -122 (score 5.4)
  etfB (Sfri_2748): electron transfer flavoprotein, beta subunit
  etfA (Sfri_2747): electron transfer flavoprotein, alpha subunit
Operon SO0080
  Site: ATTTAAACAAGCGTTTAATT at -44 (score 6.1)
  SO0080 (Sfri_3968): thioesterase superfamily protein
Operon fadE2
  Site: ATTTAAACAATTGTTTGAAA at -150 (score 5.9)
  fadE2 (Sfri_1869): oxidoreductase, acyl-CoA dehydrogenase family
Operon aceB-aceA
  Site: TTTAAAACAGTTGTTTAAAT at -592 (score 5.9)
  aceB (Sfri_1101): malate synthase A
  aceA (Sfri_1102): isocitrate lyase
Operon fadD2
  Site: ATCTAAACGGACGTTTGATT at -55 (score 5.5)
  fadD2 (Sfri_3097): long-chain-fatty-acid--CoA ligase
Operon psrA-fadE1
  Site: ATTTAAACAGGTGTTTAAAT at -36 (score 6.3)
  psrA (Sfri_1888): fatty acid degradation transcriptional regulator, TetR family
  fadE1 (Sfri_1889): oxidoreductase, acyl-CoA dehydrogenase family
Operon fadH
  Sites: TAACAAACGAGCGTTTAAAT at -84 (score 5.3); TTTAAATCACTTGTTTAAAA at -31 (score 5); TTTAAAAAGGATGTTTGAAT at -18 (score 5.4)
  fadH (Sfri_2144): NADP-dependent 2,4-dienoyl-CoA reductase
Operon fadD1
  Site: ATTAAAACACTTGTATGACT at -145 (score 5.2)
  fadD1 (Sfri_1733): long-chain-fatty-acid--CoA ligase
